Hexasome complex
Organism: Homo sapiens
Complex Portal accession: CPX-25755
Also called: Noncanonical nucleosome complex
Assembly: Heterohexamer

Noncanonical nucleosome complex with six instead of eight histones which functions to compact and control access to DNA. Stable hexasomes can be formed adjacent to nucleosomes; although hexasomes can be formed as an intermediary of nucleosome assembly, hexasomes can also be formed by histone chaperones and chromatin remodelling complexes.

Properties: DNA accessibility is increased by orders of magnitude on the H2A-H2B distal side of the hexasome after conversion from a nucleosome through loss of the H2A-H2B dimer.

Gene Ontology: DNA binding (GO:0003677); chromatin organization (GO:0006325); extracellular exosome (GO:0070062)

Components:
H4C1 (Histone H4, UniProt P62805), 2 copies
H2BC4 (Histone H2B type 1-C/E/F/G/I, UniProt P62807), 1 copy
H3C1 (Histone H3.1, UniProt P68431), 2 copies
H2AC6 (Histone H2A type 1-C, UniProt Q93077), 1 copy

PDB structures: 8OOA, 8OX0
EMDB maps: EMD-17251
Evidence: physical interaction evidence used in manual assertion (ECO:0000353); emdb:EMD-17008
References: PMID 37384673, PMID 31216039, PMID 37624885, PMID 33856458